OR51I1 (Homo sapiens): relations recorded in Comparative Toxicogenomics Database

OR51I1 is affected by benzo[a]pyrene [PMID 27901495]; crocidolite asbestos [PMID 17331233]; dioxygen [PMID 24236059]; hydrogen peroxide [PMID 34581912].